MNXR195847: 3-carboxyethylcatechol 2,3-dioxygenase

Reaction: 2-Hydroxy-6-oxo-octa-2,4-dienoate (MNXM1364323) = 3-ethylcatechol (MNXM3484) + O2 (MNXM735438)
Mass and charge balanced.
EC numbers: 1.13.11.-; 1.13.11.16 (3-carboxyethylcatechol 2,3-dioxygenase)

The same reaction in each source database:
- KEGG R05416: 3-Ethylcatechol + Oxygen <=> 2-Hydroxy-6-oxo-octa-2,4-dienoate + H+
- SABIO-RK 5022: O2 + 3-Ethylcatechol = H+ + 2-Hydroxy-6-oxo-octa-2,4-dienoate
